Imatinib mesylate (USAN)
KEGG drug D01441
Also called: Imatinib mesilate (JAN); Gleevec (TN); Glivec (TN)

[Properties]
* Formula: C29H31N7O. CH4SO3
* Exact mass: 589.2471
* Mol weight: 589.71

[Efficacy]
* Antineoplastic, Tyrosine kinase inhibitor

[Diseases]
* Chronic myeloid leukemia (Philadelphia chromosome positive)
* Acute lymphoblastic leukemia (Philadelphia chromosome positive)
* Myelodysplastic/myeloproliferative diseases
* Mastocytosis
* Hypereosinophilic syndrome (FIP1L1-PDGFRA positive)
* Chronic eosinophilic leukemia (FIP1L1-PDGFRA positive)
* Gastrointestinal stromal tumors (KIT positive)

[Targets]
* BCR-ABL [HSA_VAR:25v1]
* FIP1L1-PDGFRA
* KIT (CD117)

[Pathways of the targets]
* MAPK signaling pathway (hsa04010)
* Pathways in cancer (hsa05200)
* Chronic myeloid leukemia (hsa05220)

[Networks]
* Chronic myeloid leukemia (nt06276)

[Metabolism]
* Enzyme: CYP3A4

[Class]
* Antineoplastic
* DG01918  Tyrosine kinase inhibitor
* DG03161  BCR-ABL inhibitor
* Metabolizing enzyme substrate
* DG01633  CYP3A/CYP3A4 substrate
* DG02913  CYP3A4 substrate

[Products]
* IMATINIB MESYLATE (Amneal Pharmaceuticals LLC), IMATINIB (Dr.Reddy's Laboratories), IMATINIB MESYLATE (Golden State Medical Supply), IMATINIB MESYLATE (Lupin Pharmaceuticals), IMATINIB MESYLATE (Mylan Institutional), IMATINIB MESYLATE (Mylan Pharmaceuticals), IMATINIB MESYLATE (American Health Packaging), IMATINIB MESYLATE (Apotex Corp), IMATINIB MESYLATE (Areva Pharmaceuticals), IMATINIB MESYLATE (Armas Pharmaceuticals), IMATINIB MESYLATE (Armas Pharmaceuticals), IMATINIB MESYLATE (Ascend Laboratories), IMATINIB MESYLATE (Aurobindo Pharma Limited), IMATINIB MESYLATE (AvPAK), IMATINIB MESYLATE (BluePoint Laboratories), IMATINIB MESYLATE (Breckenridge Pharmaceutical), IMATINIB MESYLATE (Bryant Ranch Prepack), IMATINIB MESYLATE (Bryant Ranch Prepack), IMATINIB MESYLATE (CELLTRION USA), IMATINIB MESYLATE (Cadila Healthcare Limited), IMATINIB MESYLATE (Golden State Medical Supply), IMATINIB MESYLATE (Major Pharmaceuticals), IMATINIB MESYLATE (NorthStar RxLLC), IMATINIB MESYLATE (Sun Pharmaceutical Industries), IMATINIB MESYLATE (Teva Pharmaceuticals USA), IMATINIB MESYLATE (West-Ward Pharmaceuticals Corp), IMATINIB MESYLATE (Wockhardt USA LLC.), IMATINIB MESYLATE (Zydus Pharmaceuticals (USA))

[Classification]
* Anatomical Therapeutic Chemical (ATC) classification > L ANTINEOPLASTIC AND IMMUNOMODULATING AGENTS > L01 ANTINEOPLASTIC AGENTS > L01E PROTEIN KINASE INHIBITORS > L01EA BCR-ABL tyrosine kinase inhibitors > L01EA01 Imatinib
* USP drug classification > Antineoplastics > Molecular Target Inhibitors > Multitargeted Kinase Inhibitors, BCR-ABL > Imatinib
* Therapeutic category of drugs in Japan > 4  Agents affecting cellular function > 42  Antineoplastics > 429  Miscellaneous > 4291  Other Antitumors
* Drug groups > Antineoplastic > DG01918  Tyrosine kinase inhibitor > DG03161  BCR-ABL inhibitor > DG00710  Imatinib
* Drug groups > Metabolizing enzyme substrate > DG01633  CYP3A/CYP3A4 substrate > DG02913  CYP3A4 substrate > DG00710  Imatinib
* Drug classes > Antineoplastic > DG03161  BCR-ABL inhibitor
* Target-based classification of drugs > Protein kinases > Receptor tyrosine kinases (RTK) > PDGFR family > FIP1L1-PDGFRA
* Target-based classification of drugs > Protein kinases > Receptor tyrosine kinases (RTK) > PDGFR family > KIT (CD117)
* Target-based classification of drugs > Protein kinases > Non-receptor tyrosine kinases > ABL family > BCR-ABL [HSA_VAR:25v1]
* New drug approvals in the USA [br08319.html] > New molecular entities and new therapeutic biological products
* New drug approvals in Europe [br08329.html] > European public assessment reports (EPAR) authorised medicine
* New drug approvals in Japan [br08318.html] > Drugs with new active ingredients
* New drug approvals in the USA, Europe and Japan [br08328.html] > Approval dates by FDA, EMA and PMDA
* Drug metabolizing enzymes and transporters [br08309.html] > Drug metabolizing enzymes
* Pharmacogenomic biomarkers [br08341.html] > Somatic variations in targeted cancer therapies

[Comment]
* Therapeutic category: 4291
* ATC code: L01EA01
* Chemical structure group: DG00710
* Product (DG00710): D01441<JP/US>

[Cross-references]
* CAS: 220127-57-1
* PubChem: 7848504
* LigandBox: D01441
* NIKKAJI: J1.337.144J
